Relations of Homo sapiens LYSET in Comparative Toxicogenomics Database, through Pathway Commons
Gene-to-gene relations here were derived automatically, often by joining two papers through a shared chemical. They need not mean that one gene acts on the other.

LYSET has its state changed by AQP7 [PMID 11972053, 32406909]; AQP9 [PMID 11972053, 19341753, 32406909]; AS3MT [PMID 28537708, 32406909]; CTSL [PMID 23968587, 32406909]; GSTO1 [PMID 16930657, 32406909]; PNP [PMID 12928150, 19248796, 32406909]; SLCO1B1 [PMID 16479312, 32406909].
LYSET is affected by Lactic Acid [PMID 30851411]; N(alpha)-methyl-L-tryptophan [PMID 31054353]; all-trans-retinoic acid [PMID 33167477]; arsenite(3-) [PMID 32406909]; bisphenol A [PMID 31601247]; copper(II) sulfate [PMID 19549813]; cyclosporin A [PMID 20106945]; dicrotophos [PMID 28302478]; doxorubicin [PMID 29803840]; fulvestrant [PMID 31601247]; paracetamol [PMID 22230336, 33387578]; progesterone [PMID 18070364]; sunitinib [PMID 31533062]; trichostatin A [PMID 28542535]; urethane [PMID 28818685]; valproic acid [PMID 29154799].
LYSET is in a complex with G3BP1.